Reaction: Photon (600nm-620nm) (MNXM1093990) [side 1] + (3Z)-Phycocyanobilin (MNXM1094002) [side 2] = Excited phycocyanin (MNXM1094003) [side 2]
Not balanced or not checked. Transport between compartments.
Compounds:
- Photon (600nm-620nm) (MNXM1093990; biggM:photon610)
- (3Z)-Phycocyanobilin (MNXM1094002; biggM:phycy)
- Excited phycocyanin (MNXM1094003; biggM:phycy_exc)

The same reaction in each source database:
- BiGG: Excited phycocyanin [cytosol] = (3Z)-Phycocyanobilin [cytosol] + Photon (600nm-620nm) [extracellular]

Names: Photon absorption (600nm-620nm)

Source identifiers: BiGG PHOA610um
MetaNetX MNXR160695
